# alpha/beta-santalene synthase
KEGG ortholog K22035
EC: 4.2.3.82, 4.2.3.83
